# hsa-miR-425-3p
Organism: Homo sapiens
Identifier: MIMAT0001343

Regulation collected from pathway and interaction resources:
1. NFKB1 (Nuclear factor NF-kappa-B p105 subunit) induces transcription of hsa-miR-425-3p [TransmiR; PMID 24571667, 25154996]
2. EGR1 (Early growth response protein 1) regulates transcription of hsa-miR-425-3p [TransmiR; PMID 20811575]
3. ESR1 (Estrogen receptor) induces transcription of hsa-miR-425-3p [TransmiR; PMID 23542418]